Regulon: Glycine regulon
Organism: Streptococcus gallolyticus UCN34
Source: RegPrecise 3
Regulator type: RNA regulatory element
Size: 1 genes in 1 operons
Method: comparative genomics reconstruction; positions are relative to the first gene's start codon
Biological process: Glycine metabolism
Effector: Glycine
Regulator family: RF00504
Regulog: Glycine - Streptococcaceae

Regulated operons:
- glyP. Element: GATGTCATTCAGGAG... at -398 (score 32.3); GACGGACTTCTGGAG... at -319 (score 54.5). Genes: glyP (GALLO_1191): Sodium/glycine symporter GlyP.
